TLX2 (T-cell leukemia homeobox 2)
Signalling relations curated in SPIKE. Organism: Homo sapiens.

Upstream: RARA regulates (effect not stated) TLX2 by transcription regulation [Balmer 2005, PMID 16081280]